Target: ASZ1
Organism: Homo sapiens
Identifier: Q8WWH4
Protein name: Ankyrin repeat, SAM and basic leucine zipper domain-containing protein 1

Regulation collected from pathway and interaction resources:
- hsa-miR-221 targets the mRNA of ASZ1 [miRTarBase; PMID 23579640]

Intercellular roles and location: intracellular, transmembrane